Reaction: Citrate <-> Isocitrate (SABIO-RK)

Rattus norvegicus: aconitate hydratase (EC 4.2.1.3).
  - Citrate => Isocitrate; rate law Mixed inhibition; 37 °C; Km(Citrate) 0.26 M, Vmax 2e-13 mol/s, concentration(Al3+) 2.5e-05 M
  - Citrate => Isocitrate; rate law Michaelis-Menten; 37 °C; Vmax 3.333e-13 mol/s, Km(Citrate) 0.11 M
Sulfolobus acidocaldarius: aconitate hydratase (EC 4.2.1.3), acnA (Q4J9H0), aceA (Q4J6V4), acnA (Q4J9H0). Source: Purification and characterization of the first archaeal aconitase from the thermoacidophilic Sulfolobus acidocaldariu (PMID 11248696).
  - Isocitrate => Citrate; pH 8.4, 75 °C; Km(Isocitrate) 0.00037 ± 4.5e-05 M, concentration(Isocitrate) 0.000125 to 0.005 M
Teladorsagia circumcincta: aconitate hydratase (EC 4.2.1.3). Source: The tricarboxylic acid cycle in L? Teladorsagia circumcincta: metabolism of acetyl CoA to succinyl CoA (PMID 21320492).
  - Citrate => Isocitrate; tissue larva; rate law Michaelis-Menten; pH 7.5, 30 °C; Vmax 2.667e-07 ± 6.667e-08 mol s^-1 g^-1, concentration(Citrate) 0.0001 to 0.004 M, Km(Citrate) 0.00017 ± 5e-05 M, Vmax/Km(Citrate) 0.0016 l g^-1 s^-1
  - Isocitrate => Citrate; tissue larva; rate law Michaelis-Menten; pH 7.5, 30 °C; concentration(Isocitrate) 2e-06 to 0.002 M, Vmax/Km(Isocitrate) 0.005 l g^-1 s^-1, Vmax 4.5e-07 ± 5e-08 mol s^-1 g^-1, Km(Isocitrate) 9e-05 ± 2e-05 M